2-oxoaldehyde dehydrogenase (NAD+)
EC 1.2.1.23
Class: Oxidoreductases > Acting on the aldehyde or oxo group of donors > With NAD+ or NADP+ as acceptor
Systematic name: 2-oxoaldehyde:NAD+ 2-oxidoreductase
Also called: alpha-ketoaldehyde dehydrogenase; methylglyoxal dehydrogenase; NAD+-linked alpha-ketoaldehyde dehydrogenase; 2-ketoaldehyde dehydrogenase; NAD+-dependent alpha-ketoaldehyde dehydrogenase

## Reaction
  a 2-oxoaldehyde + NAD+ + H2O = a 2-oxo carboxylate + NADH + H+

## Reactions in KEGG
  Methylglyoxal + NAD+ + H2O <=> Pyruvate + NADH + H+ (R00203)
  (R)-Lactaldehyde + NAD+ + H2O <=> (R)-Lactate + NADH + H+ (R01735)
  2-Oxoaldehyde + NAD+ + H2O <=> 2-Oxo acid + NADH + H+ (R01337)

## Substrates
  2-oxoaldehyde; NAD+; H2O

## Products
  2-oxo carboxylate; NADH; H+

## Pathways
  Pyruvate metabolism (map00620)
  Metabolic pathways (map01100)

## Comment
  Not identical with EC 1.2.1.49 2-oxoaldehyde dehydrogenase (NADP+).

## History
  EC 1.2.1.23 created 1972, modified 1986

## References
  Monder C. Alpha-keto aldehyde dehydrogenase, an enzyme that catalyzes the enzymic oxidation of methylglyoxal to pyruvate. J Biol Chem 242:4603-9 (1967) PMID:4383524
  Ray M and Ray S. On the interaction of nucleotides and glycolytic intermediates with NAD-linked alpha-ketoaldehyde dehydrogenase. J Biol Chem 257:10571-4 (1982) PMID:7107626
  Ray S and Ray M. Purification and characterization of NAD and NADP-linked alpha-ketoaldehyde dehydrogenases involved in catalyzing the oxidation of methylglyoxal to pyruvate. J Biol Chem 257:10566-70 (1982) PMID:7107625
